EC 4.1.2.41: vanillin synthase (BRENDA)
Reaction: 3-hydroxy-3-(4-hydroxy-3-methoxyphenyl)propanoyl-CoA = Vanillin + acetyl-CoA
Class: Lyases > Carbon-carbon lyases > Aldehyde-lyases
KEGG pathways: Biosynthesis of secondary metabolites
MetaCyc pathways: capsaicin biosynthesis; ferulate degradation